C1x-C2x:*-*:C2x+C7x-C2x+C7x; C2y-C1z:*-C6a:C1b+C2x+O7x-C1b+C2x+O7x
KEGG reaction class RC00938 (atom-type changes at the reaction centre, the different atoms and the matched atoms)

Substrate-product pairs
* 2-Carboxy-2,5-dihydro-5-oxofuran-2-acetate / 2-Oxo-2,3-dihydrofuran-5-acetate

Reactions
* 2-Carboxy-2,5-dihydro-5-oxofuran-2-acetate <=> 2-Oxo-2,3-dihydrofuran-5-acetate + CO2 (R03470)

Pathways
* Benzoate degradation (rn00362)
* Metabolic pathways (rn01100)
* Microbial metabolism in diverse environments (rn01120)
* Degradation of aromatic compounds (rn01220)

Orthologs
* 4-carboxymuconolactone decarboxylase [EC:4.1.1.44] (K01607)
* 3-oxoadipate enol-lactonase / 4-carboxymuconolactone decarboxylase [EC:3.1.1.24 4.1.1.44] (K14727)
